# Bidisomide (USAN/INN)
KEGG drug D03113

## Properties
Formula: C22H34ClN3O2
Exact mass: 407.2340
Mol weight: 407.98

## Efficacy
Antiarrhythmic, Cardiac depressant

## Cross-references
CAS: 116078-65-0
PubChem: 17397268
LigandBox: D03113
NIKKAJI: J444.068D
